Exchange and demand reactions in Azotobacter vinelandii
Subsystem of Tec-Campos2020 - Azotobacter vinelandii DJ metabolism (BioModels MODEL2204190001), a genome-scale metabolic model of Azotobacter vinelandii. It holds 331 reactions.

Boundary reactions, extracellular space, leaves the system: Cellobiose; Choline; Adenine; 4-Aminobutanoate; Acetate; 2-Oxoglutarate; L-Alanine; L-Aspartate; Cytidine; Deoxycytidine; Fumarate; Guanine; L-Methionine Sulfoxide; L-Carnitine; D-Gluconate; L-Glutamine; Glycerol; D-Mannose; D-Ribose; D-Sorbitol; Uracil; Xanthine; CO2; Hypoxanthine; L-Lactate; Nitrate; Ornithine; Pyruvate; Succinate; Thymidine; Biotin; Spermidine; Thymine; Xanthosine; Allantoin; Deoxyguanosine; L-Arabinose; D-Fructose; D-Galactose; D-Xylose; Deoxyuridine; Formate; Hydrogen; L-Lysine; L-Serine; Thiamin; Deoxyinosine; FMN; Oxidized glutathione; Acetaldehyde; Melibiose; Sucrose; Trimethylamine N-oxide; Meso-2,6-Diaminoheptanedioate; N-Acetylneuraminate; AMP; Dihydroxyacetone; L-Fucose; D-Glyceraldehyde; L-Rhamnose; Tetradecanoate (n-C14:0); Glycolate; D-Glucose 6-phosphate; 2-Dehydro-3-deoxy-D-gluconate; D-Galactarate; L-Idonate; Indole; 3-hydroxycinnamic acid; D-Galacturonate; Butyrate (n-C4:0); Cob(I)alamin; Gamma-butyrobetaine; Trimethylamine; Maltotriose; Hexadecenoate (n-C16:1); NMN; Urea; D-Fructose 6-phosphate; D-Lactate; Tetradecenoate (n-C14:1); Hydrogen sulfide; Reduced glutathione; D-Methionine; L-tartrate; Taurine; Maltopentaose; D-Glucuronate; S-Methyl-L-methionine; Acetoacetate; Adenosine; Inosine; Glycerol 3-phosphate; Lactose; Nicotinate; Octadecanoate (n-C18:0); Deoxyadenosine; D-Serine; D-Glucosamine 6-phosphate; 1,5-Diaminopentane; Octadecenoate (n-C18:1); Cyanate; D-Galactonate; Glycine betaine; Sulfite; L-Ascorbate; Beta-Alanine; Myo-Inositol hexakisphosphate; Phosphonate; Hexanoate (n-C6:0); L-Lyxose; N-Acetylmuramate; Decanoate (n-C10:0); D-Allose; Octanoate (n-C8:0); L-Xylulose; GDP; GTP; D-Fructuronate; Methane; Flavin adenine dinucleotide oxidized; Fe(III)dicitrate; Fe(III)hydroxamate; Ferrichrome; Fe-enterobactin; Generic ferrioxamine-Fe-III; Cobinamide; Aerobactin; Coprogen; Adenosylcobalamin; Propionate (n-C3:0); Nitric oxide; Methanol; Protoheme; Methanesulfonate; 2',3'-Cyclic AMP; 2',3'-Cyclic GMP; 2',3'-Cyclic UMP; 3 AMP; Guanosine 3 phosphate; 3 UMP; (R)-Glycerate; (enterobacterial common antigen)x4 core oligosaccharide lipid A; Mercury charged 2; Sulfoacetate; Butanesulfonate; Ethanesulfonate; IMP; Cadmium; Fe(III)hydoxamate, unloaded; 2,3-diaminopropionate.
Boundary reactions, extracellular space, leaves the system: Enterochelin; Ferrichrome minus Fe(III); Cys Gly; N,N'-diacetylchitobiose; GMP; Hydrogen peroxide; UMP; Pyridoxamine; Fructoselysine; Phosphoethanolamine KDO(2)-lipid (A); Hepta-acylated core oligosaccharide lipid A (E. coli); D-Alanine; Hexadecanoate (n-C16:0); D-Glucarate; D-Mannitol; L-Asparagine; Nitrite; Dodecanoate (n-C12:0); Alpha-D-Ribose 5-phosphate; Glycerol 2-phosphate; Maltose; (R)-Pantothenate; Citrate; Myo-Inositol; L-Threonine; Uridine; Hepta-acylated KDO(2)-lipid (A); CMP; Maltohexaose; Cytosine; Ethanol; L-Histidine; Dimethyl sulfoxide; (S)-Propane-1,2-diol; Phenylpropanoate; N-Acetyl-D-glucosamine 1-phosphate; Galactitol; D-Glucuronate 1-phosphate; L-Threonine O-3-phosphate; Pyridoxine; Guanosine; Orotate; Beta D-Galactose; DUMP; Superoxide anion; Alpha-D-Galactose 1-phosphate; DCMP; 2',3'-Cyclic CMP; 3 CMP; Shikimate; Silver; D-Cysteine; O-Acetyl-L-serine; Cu+; Aerobactin minus Fe3; Dopamine; L-alanine-D-glutamate-meso-2,6-diaminoheptanedioate-D-alanine; L-alanine-D-glutamate-meso-2,6-diaminoheptanedioate; N-Acetyl-D-glucosamine(anhydrous)N-Acetylmuramic acid; Formaldehyde; Sn-Glycero-3-phosphoethanolamine; Phenylacetaldehyde; Sulfur dioxide; Dimethyl sulfide; N-Acetyl-D-galactosamine 1-phosphate; Hydrogen cyanide; Phosphotyrosine; UDP-N-acetyl-D-glucosamine; UDP-N-acetyl-D-galactosamine; UDPglucose; UDPgalactose; UDP-D-glucuronate; 1,4-alpha-D-glucan; O-Phospho-L-serine; Arsenite; Thiocyanate; Ferric 2,3-dihydroxybenzoylserine; Ferroxamine minus Fe(3); Sn-Glycero-3-phosphocholine; Glycerophosphoglycerol; Sn-Glycero-3-phospho-1-inositol; Glycerophosphoserine; Phenethylamine; 3,4-Dihydroxyphenylacetaldehyde; Xanthosine 5'-phosphate; DAMP; DIMP C10H12N4O7P; Isethionic acid; DGMP; 4-Hydroxyphenylacetaldehyde; 2(alpha-D-Mannosyl)-D-glycerate; L-methionine-R-sulfoxide; 3-(3-hydroxy-phenyl)propionate; D-Mannose 6-phosphate; Thiosulfate; Nitrous oxide; Maltotetraose; Lipoate; Pyridoxal; D-Glucose 1-phosphate; D-Alanyl-D-alanine; DTMP; L-Prolinylglycine; (R)-Propane-1,2-diol; Urate; Coprogen unloaded (no Fe(III)); D-tartrate; D-Carnitine; Psicoselysine; L-Galactonate; 5-Dehydro-D-gluconate; Propanal; L-alanine-D-glutamate; L-alanine-L-glutamate; Tetracycline; Minocycline; Doxorubicin; Fusidic acid; Chloramphenicol; Novobiocin; Rifampin; Quinate; 3-Hydroxypropanoate; 5-Methylthio-D-ribose; Arbutin; D-Xylonate; (2R,4S)-2-methyl-2,3,3,4-tetrahydroxytetrahydrofuran; 2,3-Dihydroxypropane-1-sulfonate; Cesium ion; Methylphosphonic acid; Sulphoquinovose; 4-aminobenzoyl-glutamate; 1-O-methyl-Beta-D-glucuronate; 2 Deoxy D glucose; Nitrogen; Benzoate; Phenol; Raffinose; Cis-Aconitate; Alginate; 2-Oxobutanoate; 2 Hydroxybutyrate; Glyoxylate; Glycogen; D-Arabitol; Xylitol; L Sorbose; 5-Aminopentanoate; Malonate; D-Malate.
Boundary reactions, extracellular space, both ways: Phosphate; H+; Fe3+; Manganese; Fe2+; D-Glucose; Zinc; Magnesium; Calcium; Nickel; Copper; Co2+; Selenate; H2O; Ammonium; Molybdate; Sulfate; Potassium; Sodium; O2; Chloride; Tungstate; Selenite.
Boundary reactions, cytosol, leaves the system: S-Adenosyl-4-methylthio-2-oxobutanoate; Oxamate; 5'-deoxyribose; Aminoacetaldehyde; P-Cresol; (2R,4S)-2-methyl-2,3,3,4-tetrahydroxytetrahydrofuran; PHB granule.
Boundary reactions, cytosol, both ways: Growing PHB granule.